Pathway figure: Early core oligosaccharide assembly in Acinetobacter baumannii
Paper: Noncanonical lipooligosaccharide assembly in Acinetobacter baumannii is mediated by the glycosyltransferases KdoT and GnaT. Leah M. VanOtterloo, et al. J Biol Chem. 2026 Feb;302(2). PMC12856342, F1

Caption: Early core oligosaccharide assembly in Acinetobacter baumannii.A, pathway overview of early lipid A and core OS synthesis. Early lipid A synthesis from UDP-GlcNAc yields a bis-phosphorylated lipid IVA precursor. The Kdo transferase WaaA (also known as KdtA) begins core OS synthesis via the transfer of Kdo residues using CMP-Kdo as the donor to form Kdo2-lipid IVA. Late acylation steps complete Kdo2-lipid A assembly using acyl-ACPs as donor substrates. The addition of the acyloxyacyl-linked fatty acid at the 2-position, however, is partial (dashed bond) resulting in both hexa- and hepta-acylated Kdo2-lipid A species in A. baumannii. Core OS is extended via transfer of CMP-Kdo and UDP-GlcNAcA by two proteins, KdoT and GnaT, characterized here (16). The KdoIII residue added by KdoT diverges from inner core assembly in other bacteria, as WaaA is normally responsible for the transfer of all Kdo sugars. The core OS is then extended by a series of enzymes not shown in the schematic, completing LOS assembly. B, diagram of the complete LOS structure of A. baumannii ATCC 17978. Dashed lines indicate proteins predicted to transfer their corresponding residues based on knockout mutation analysis and prior literature (16, 54). Note that deletion of either kdoT or gnaT results in an identical Kdo2–lipid A chemotype and expression of both proteins is required for KdoIII and GlcNAcA addition (red box) in whole cells. For most strains characterized to date, the inner core structure of A. baumannii LOS is conserved. Sugar residues are depicted using the official Symbol Nomenclature for Glycans (SNFG) (55)
